MNXR164400: reaction in the MetaNetX namespace

Reaction: 3'-O-methyltricetin (MNXM2479) + an oxidized flavin (MNXM729100) + H2O (WATER) = chrysoeriol (MNXM4351) + a reduced flavin (MNXM728238) + O2 (MNXM735438)
Not balanced or not checked.
Compounds:
- 3'-O-methyltricetin (MNXM2479; chebi:60014), C16H11O7, charge -1, SMILES COC1=CC(C2=CC(=O)C3=C(C=C([O-])C=C3O)O2)=CC(O)=C1O
- an oxidized flavin (MNXM729100; chebi:60531), C12H8N4O2*, charge -1, SMILES [*]N1C2=CC(C)=C(C)C=C2N=C2C(=O)[N-]C(=O)N=C21
- H2O (WATER; mnx:WATER), H2O, charge 0, SMILES [H]O[H]
- chrysoeriol (MNXM4351; chebi:57799), C16H11O6, charge -1, SMILES COC1=CC(C2=CC(=O)C3=C(C=C([O-])C=C3O)O2)=CC=C1O
- a reduced flavin (MNXM728238; chebi:62787), C12H11N4O2*, charge 0, SMILES [*]N1C2=CC(C)=C(C)C=C2NC2=C1NC(=O)NC2=O
- O2 (MNXM735438; chebi:15379), O2, charge 0, SMILES O=O
EC numbers: 1.14.14.M29

The same reaction in each source database:
- MetaCyc RXN-19652: chrysoeriol + a reduced [NADPH-hemoprotein reductase] + dioxygen => selgin + an oxidized [NADPH-hemoprotein reductase] + H2O
